Cadmium
Mytilus galloprovincialis, Comparative Toxicogenomics Database, MeSH D002104

Cadmium results in increased activity of protein:
- PKM (PMID 15073199)

Cadmium results in decreased expression of protein:
- SOD2 (PMID 12101783)

Interactions in context:
- Cadmium inhibits the reaction [Benzo(a)pyrene results in increased expression of CAT protein] (PMID 12101783)
- [Cadmium co-treated with Copper co-treated with Mercury] results in increased expression of GADD45G mRNA (PMID 23355883)
- Amiloride inhibits the reaction [Cadmium results in increased activity of PKM protein] (PMID 15073199)
- calphostin C inhibits the reaction [Cadmium results in increased activity of PKM protein] (PMID 15073199)
- Epinephrine promotes the reaction [Cadmium results in increased activity of PKM protein] (PMID 15073199)
- ethylisopropylamiloride inhibits the reaction [Cadmium results in increased activity of PKM protein] (PMID 15073199)
- Isoproterenol promotes the reaction [Cadmium results in increased activity of PKM protein] (PMID 15073199)
- Metoprolol inhibits the reaction [Cadmium results in increased activity of PKM protein] (PMID 15073199)
- Phenylephrine promotes the reaction [Cadmium results in increased activity of PKM protein] (PMID 15073199)
- Prazosin inhibits the reaction [Cadmium results in increased activity of PKM protein] (PMID 15073199)
- Propranolol inhibits the reaction [Cadmium results in increased activity of PKM protein] (PMID 15073199)
- Staurosporine inhibits the reaction [Cadmium results in increased activity of PKM protein] (PMID 15073199)
- PPARG protein affects the reaction [Cadmium results in increased abundance of Reactive Oxygen Species] (PMID 16737744)
- Cadmium inhibits the reaction [Benzo(a)pyrene results in decreased expression of SOD2 protein] (PMID 12101783)
- [Cadmium co-treated with Copper co-treated with Mercury] results in increased expression of SQSTM1 mRNA (PMID 23355883)
